Organism: Clostridiaceae
Source: RegPrecise 3
Regulator type: RNA regulatory element
Genomes: Clostridium beijerincki NCIMB 8052 (1 genes); Clostridium perfringens ATCC 13124 (1 genes); Clostridium tetani E88 (1 genes); Clostridium acetobutylicum ATCC 824 (1 genes); Clostridium difficile 630 (1 genes); Clostridium sp. OhILAs (1 genes); Clostridium phytofermentans ISDg (1 genes); Clostridium novyi NT (1 genes); Clostridium cellulolyticum H10 (1 genes); Clostridium sp. SS2/1 (1 genes); Clostridium bolteae ATCC BAA-613 (1 genes); Clostridium botulinum A str. ATCC 3502 (1 genes); Clostridium kluyveri DSM 555 (1 genes); Clostridium bartlettii DSM 16795 (1 genes); Clostridium butyricum 5521 (1 genes); Clostridium hiranonis DSM 13275 (1 genes); Clostridium sp. L2-50 (1 genes)

Regulated gene orthologs, most conserved first:
- glmS (Glucosamine--fructose-6-phosphate aminotransferase [isomerizing] (EC 2.6.1.16)): 17 of 17 genomes (Cbei_0246, CPF_2636, CTC02543, CAC0158, CD0120, Clos_2836, null, NT01CX_1166, Ccel_1205, CLOSS21_00892, CLOBOL_03730, CBO3410, CKL_0317, CLOBAR_00755, CBY_2954, CLOHIR_00014, CLOL250_01278)

Regulog: glmS - Clostridiaceae
Biological process: Amino sugar metabolism
Effector: Glucosamine-6-phosphate
Regulator family: RF00234
